Organism: Candida tropicalis (Yeast)

Member: D-arabinitol 2-dehydrogenase [ribulose-forming], gene ARD, UniProt P50166, EC 1.1.1.250
  D-arabinitol + NAD(+) => D-ribulose + NADH + H(+) [RHEA:17389] PMID:7698655, PMID:8250887
  Function: Catalyzes the NAD(+)-dependent oxidation of D-arabinitol at carbon 4 to produce D-ribulose.
  Evidence for the pathway: curator inference (PMID:7698655, PMID:8250887)

Pathway: D-arabinitol metabolism (carbohydrate metabolism) in Candida tropicalis (Yeast).
